Reaction: NAD+ + 1,6-Dihydroxy-5-methylcyclohexa-2,4-dienecarboxylate <-> NADH + H+ + CO2 + 2,3-Dihydroxytoluene (SABIO-RK)
Pathways: Degradation of aromatic compounds; Metabolic pathways; Microbial metabolism in diverse environments; Toluene degradation; Xylene degradation
KEGG Reaction: R05309